C2b-C8x:*-*:C2b+C5a-C8x+C8y; C2b-C8x:*-*:C2b+C8y-C8x+C8y; C5a-C8y:*-*:C2b+C6a+O5a-C8x+C8y+O1a; C6a-C8y:O6a+*-*+C8y:C5a+O6a-C8y+O1a; C8y-C8y:O1a+*-*+C8y:C8x+C8y-C8x+C8y
KEGG reaction class RC03090 (atom-type changes at the reaction centre, the different atoms and the matched atoms)

## Substrate-product pairs
- 1,2-Anthracenediol / 4-(3-Hydroxy-2-naphthyl)-2-oxobut-3-enoic acid

## Reactions
- 1,2-Anthracenediol + Oxygen <=> 4-(3-Hydroxy-2-naphthyl)-2-oxobut-3-enoic acid (R07701)

## Pathways
- Polycyclic aromatic hydrocarbon degradation (rn00624)
- Metabolic pathways (rn01100)
- Microbial metabolism in diverse environments (rn01120)
